COMMD1 (copper metabolism (Murr1) domain containing 1)
Signalling relations curated in SPIKE. Organism: Homo sapiens.

Member of: COMMD1 ubiquitin ligase (complex)
Interacts with: COMMD10 [PMID 15799966]; COMMD2 [PMID 15799966]; COMMD5 [PMID 15799966]; SOCS1 [PMID 17183367]; ELOC [PMID 17183367]; SCNN1B [PMID 14645214]; SCNN1D (Y2H) [PMID 14645214]; SCNN1G [PMID 14645214]; COMMD7 [PMID 15799966]; UBC (IP) [PMID 17183367]; PTK2B (Y2H) [PMID 18624398]; NFKBIA [PMID 14685242]; COMMD3 [PMID 15799966]; COMMD1 [PMID 15799966]; COMMD1 [PMID 15799966]; RELA [PMID 14685242]; PRIM1 [PMID 15799966]; CUL2 [PMID 17183367]